A human signalling or metabolic network element (an asterisk marks a variant)

## Definition
DCHS1/2 == FAT4 -> (ATN1,MUPP1+PALS1)

## Steps
1) DCHS1/2 (DCHS1, DCHS2) forms a complex with FAT4.
2) FAT4 activates (ATN1,MUPP1+PALS1) (ATN1, (MPDZ+PALS1)).

## Genes
  DCHS1; dachsous cadherin-related 1 (GeneID 8642)
  DCHS2; dachsous cadherin-related 2 (GeneID 54798)
  FAT4; FAT atypical cadherin 4 (GeneID 79633)
  ATN1; atrophin 1 (GeneID 1822)
  MPDZ; multiple PDZ domain crumbs cell polarity complex component (GeneID 8777)
  PALS1; protein associated with LIN7 1, MAGUK p55 family member (GeneID 64398)

This network is DCHS to FAT4 interaction.
KEGG network element N02011, Homo sapiens
Type: Reference

## Network maps
  Cadherin signaling (nt06549)

## Pathways
  Cadherin signaling (hsa04519)

## References
  Aviles EC and Goodrich LV. Configuring a robust nervous system with Fat cadherins. Semin Cell Dev Biol 69:91-101 (2017) doi:10.1016/j.semcdb.2017.06.001
  Zhang X et al. History and progression of Fat cadherins in health and disease. Onco Targets Ther 9:7337-7343 (2016) doi:10.2147/OTT.S111176
  Kasiah J and McNeill H. Fat and Dachsous cadherins in mammalian development. Curr Top Dev Biol 154:223-244 (2023) doi:10.1016/bs.ctdb.2023.02.008
  Gridnev A and Misra JR. Emerging Mechanisms of Growth and Patterning Regulation by Dachsous and Fat Protocadherins. Front Cell Dev Biol 10:842593 (2022) doi:10.3389/fcell.2022.842593
